Pathway: UMP biosynthesis via de novo pathway
Organism: Streptococcus suis (strain 05ZYH33)

Class: Pyrimidine metabolism

Sub-pathway: (S)-dihydroorotate from bicarbonate
Step 2 of 3: Aspartate carbamoyltransferase catalytic subunit, gene pyrB (SSU05_0790), UniProt A4VUG7, EC 2.1.3.2
  carbamoyl phosphate + L-aspartate = N-carbamoyl-L-aspartate + phosphate + H(+) [RHEA:20013]
  Evidence for the pathway: by sequence model

Sub-pathway: UMP from orotate
Step 2 of 2: Orotidine 5'-phosphate decarboxylase, gene pyrF (SSU05_1009), UniProt A4VV36, EC 4.1.1.23
  orotidine 5'-phosphate + H(+) = UMP + CO2 [RHEA:11596]
  Evidence for the pathway: by sequence model
